Candidate Homo sapiens genes, from OCR of the figure and alias matching: GRB14, LYST, SRC, PTPN1

Caption: The insulin receptor (IR) in the retina is constitutively phosphorylated (activation; A.). Activation of the IR is negatively regulated by PTP1B and Grb14. PTP1B directly dephosphorylates phosphate groups on the IR, while Grb14 directly binds to the active site of the IR and inactivates it B. The IR overcomes the inactivation by both PTP1B and Grb14 through the photobleaching of rhodopsin C., which activates a non-receptor tyrosine kinase, Src, by an unknown mechanism D.. Src phosphorylates Grb14, and the phosphorylated Grb14 binds to the active site of the PTP1B and inactivates it E., thereby relieving the inhibitory constraints on the IR F.. Thus, the IR becomes active, and regulates the downstream effector cascade, which provides neuroprotection to the retina. IR, insulin receptor; P, phosphorylation; Pi, inorganic phosphate; Grb14, growth factor receptor bound-protein 14; Src, non-receptor tyrosine kinase Src; PTP1B, protein tyrosine phosphatase 1B.
Paper: Activation of oncogenic tyrosine kinase signaling promotes insulin receptor-mediated cone photoreceptor survival. Ammaji Rajala, et al. Oncotarget. 2016 Jul 26;7(30):46924-46942. PMC5216914, F1
Pathway figure: Activation of oncogenic tyrosine kinase signaling promotes insulin receptor-mediated cone photoreceptor survival
